Organism: Homo sapiens

Regulation collected from pathway and interaction resources:
- ELF3 (ETS-related transcription factor Elf-3) induces transcription of [this gene product] [ExTRI, NTNU.Curated; PMID 22307044, 22327739]

Target: PRR9
Identifier: Q5T870
Protein name: Proline-rich protein 9